Bile Acid Direct Signalling Pathway (2) (SMP0089751, PW090771)

Organism: Homo sapiens
Category: Metabolite Pathway / Signaling

Summary
In the intestine, L-cells (enteroendocrine cells) can produce glucagon-like peptide 1 (GLP-1) after bile acid activates G-protein coupled bile acid receptor 1 on L-cells. Only small portion of GLP-1 can enter the systemic cirulation, and most of GLP-1 are degraded by dipeptidyl peptidase-4. Therefore, only small portion of GLP-1 can eventually across blood-brain barrier to interact with GLP-1 receptors

Reactions and transport
1. Transport: Bile Acid [Cytosol] => Bile Acid [Extracellular Space]; transporter: Ileal sodium/bile acid cotransporter (SLC10A2)

Regulation
Glucagon-like peptide 1 activates (+) Glucagon-like peptide 1 receptor (GLP1R)
G-protein coupled bile acid receptor 1 (GPBAR1) activates (+) Glucagon-like peptide 1
Bile Acid  activates (+) G-protein coupled bile acid receptor 1 (GPBAR1)

Proteins
Ileal sodium/bile acid cotransporter (SLC10A2, Q12908); G-protein coupled bile acid receptor 1 (GPBAR1, Q8TDU6); Glucagon-like peptide 1 receptor (GLP1R, P43220)

Metabolites
Bile Acid; Glucagon-like peptide 1

References
PMID 29339445, PMID 29163019, PMID 9109432, PMID 11742882, PMID 7592981, PMID 12419312, PMID 12524422, PMID 12044878, PMID 8405712, PMID 8404634, PMID 8216285